Ddx21: innate immunity interactions
Curated in InnateDB. Organism: Mus musculus.

Complex of 4 interactors (physical association). anti bait coimmunoprecipitation, dendritic cell, PMID 21703541
Ddx1 physically interacts with Ddx21 (physical interaction). anti tag coimmunoprecipitation, PMID 21703541
Ddx21 physically interacts with Ticam1 (physical interaction). anti tag coimmunoprecipitation, PMID 21703541
Dhx36 physically interacts with Ddx21 (physical interaction). anti tag coimmunoprecipitation, PMID 21703541
Eed interacts with Ddx21 (physical association). coimmunoprecipitation, stem cell, embryo, PMID 24457600; affinity chromatography technology, PMID 24457600